Possible Homo sapiens genes, matched automatically to the figure's text: PDC

Caption: Pyruvate is a key point in regulating energy metabolism in tumor cells. The glycolytic pathway begins glucose metabolism by breaking down glucose into pyruvate. In anaerobic conditions, approximately 85% of pyruvate is converted to lactate in the cytoplasm by lactate dehydrogenase, which maintains a continuous energy supply from glycolysis. Conversely, in aerobic conditions, approximately 5% of pyruvate enters the mitochondrial matrix, There, it undergoes oxidative decarboxylation by pyruvate dehydrogenase to form acetyl-CoA. and then enters the tricarboxylic acid cycle and interacts with the electron transport chain for efficient energy conversion (Conducted by Figdraw)
Paper: Mitochondrial pyruvate dehydrogenase phosphatase metabolism disorder in malignant tumors. YUFENG WANG, et al. Oncol Res. 2025;33(8). PMC12308253, F1
Pathway figure: Mitochondrial pyruvate dehydrogenase phosphatase metabolism disorder in malignant tumors
